MNXR186148: lanosterol 14-hydroxylase

Reaction: 32-hydroxylanosterol + Flavin + H2O = Reduced flavin + O2 + lanosterol
Not balanced or not checked.
Compounds:
- 32-hydroxylanosterol (MNXM6860; chebi:166806), C30H50O2, charge 0, SMILES CC(C)=CCC[C@@H](C)[C@H]1CC[C@@]2(CO)C3=C(CC[C@]12C)[C@@]1(C)CC[C@H](O)C(C)(C)[C@@H]1CC3
- Flavin (MNXM729101; seedM:cpd11630), C12H9N4O2*, charge 0, SMILES [*]N1C2=CC(C)=C(C)C=C2N=C2C(=O)NC(=O)N=C21
- H2O (WATER; mnx:WATER), H2O, charge 0, SMILES [H]O[H]
- Reduced flavin (MNXM728242; seedM:cpd21035), C12H11N4O2*, charge 0, SMILES [*]N1C2=CC(C)=C(C)C=C2NC2C(=O)NC(=O)N=C21
- O2 (MNXM735438; chebi:15379), O2, charge 0, SMILES O=O
- lanosterol (MNXM736942; chebi:16521), C30H50O, charge 0, SMILES CC(C)=CCC[C@@H](C)[C@H]1CC[C@@]2(C)C3=C(CC[C@]12C)[C@@]1(C)CC[C@H](O)C(C)(C)[C@@H]1CC3

The same reaction in each source database:
- ModelSEED rxn45166 (lanosterol 14-hydroxylase): O2 + Lanosterol + Reduced flavin = H2O + H+ + Flavin + 4,4-dimethyl-14alpha-hydroxymethyl-5alpha-cholesta-8,24-dien-3beta-ol
